Regulator: CD2AP
Type: protein
Organism: Homo sapiens
Identifier: Q9Y5K6
Protein name: CD2-associated protein

Targets:
CD2AP up-regulates the activity of ACTB by binding. PMID 29175910
CD2AP up-regulates the quantity of F-actin_assembly (phenotype) by binding. PMID 29175910